# LOXL2
Organism: Homo sapiens
Identifier: Q9Y4K0
Protein name: Lysyl oxidase homolog 2

Regulation collected from pathway and interaction resources:
AR (Androgen receptor) regulates transcription of LOXL2 [HTRIdb; PMID 20610535]
E2F5 (Transcription factor E2F5) induces transcription of LOXL2 [TRRUST, DoRothEA confidence D; PMID 20012301]
FOXA1 (Hepatocyte nuclear factor 3-alpha) induces transcription of LOXL2 [PAZAR, SIGNOR, DoRothEA confidence D; PMID 20043065]
hsa-miR-26a-5p targets the mRNA of LOXL2 [miRTarBase; PMID 26983694]
hsa-miR-29a-3p targets the mRNA of LOXL2 [miRTarBase; PMID 31662451]
hsa-miR-29b targets the mRNA of LOXL2 [miRTarBase; PMID 23354167]

Intercellular roles and location: ecm, ecm regulator, extracellular, intracellular, receptor, secreted, secreted enzyme